Organism: Mus musculus

Ligands in cell-cell communication lists:
- Cd86 (T-lymphocyte activation antigen CD86): listed by Baccin 2020, CellChatDB v2, CellTalkDB, ConnectomeDB2025, LIANA mouse consensus, NicheNet v1, OmniPath ligrecextra; CD86 signalling; cell-cell contact; stimulation; membrane ligand; curators' verdict: correct; PMID 23954143, 28900679, 8683128, 33363541, 7534620, 9184909, 21931534, 21487479, 21530327, 22437870, 7513726, 11021528, 18205792
- Il12a (Interleukin-12 subunit alpha): listed by Baccin 2020, Cain 2020, LIANA mouse consensus, NicheNet v1, OmniPath ligrecextra, Skelly 2018; predicted; Interleukin; secreted ligand; curators' verdict: incorrect; PMID 7516408
- Cd80 (T-lymphocyte activation antigen CD80): listed by CellChatDB v2, ConnectomeDB2025, LIANA mouse consensus, NicheNet v1, OmniPath ligrecextra; CD80 signalling; cell-cell contact; inferred from the human pair; stimulation; PMID 23954143, 17953528, 7545666, 21530327, 1847722, 2164219, 15610849, 21982860, 22437870, 21487479, 7964482
- Icosl: listed by CellChatDB v2, CellTalkDB, ConnectomeDB2025, LIANA mouse consensus, NicheNet v1; ICOS signalling; cell-cell contact; KEGG: mmu04514; inferred from the human pair; PMID 11123268, 21530327
- Icoslg (ICOS ligand): listed by OmniPath ligrecextra; PMID 21530327, 23470321, 32589946
- Il10 (Interleukin-10): listed by NicheNet v1; predicted
- Il21 (Interleukin-21): listed by NicheNet v1; predicted
- Ptprc (Receptor-type tyrosine-protein phosphatase C): listed by NicheNet v1; predicted

Receptor: Cd28
Protein name: T-cell-specific surface glycoprotein CD28